Organism: Escherichia coli K-12 MG1655
Source: RegulonDB 14.5
Location: 2616094-2617937, forward strand
Promoter sequences: the transcription start is the capital letter

Genes in order:
1. bepA (b2494): β-barrel assembly-enhancing protease
2. yfgD (b2495): putative oxidoreductase YfgD

Transcription units:
- bepA, yfgD, from promoter bepAp1 (sigma24), start -26 from bepA, sequence gccgttacactcaaaggcggcgcggtgggaacgatatttcacagtatcggtcaaatgactAtctccagaaatacaggatag. Weak evidence, PMID 16336047.
- bepA, yfgD, from promoter bepAp2, start -68 from bepA, sequence ggattcaggaaactgaaaagtcatttgagtgggctaatcttcgccgttacactcaaaggcGgcgcggtgggaacgatattt. Weak evidence, PMID 16336047.

Operon: bepA-yfgD
